Curated lipid reactions of one Arabidopsis thaliana enzyme (SwissLipids):

- CTP + phytyl phosphate => CDP + phytyl diphosphate [RHEA:49277]

This is T30F21.5 (Protein VTE6, chloroplastic, Q9SYM0), Arabidopsis thaliana.